Pathway figure: Extracellular regulation of mesendodermal gene expression
Paper: Repression of Inappropriate Gene Expression in the Vertebrate Embryonic Ectoderm. Shoshana Reich, et al. Genes (Basel). 2019 Nov;10(11):895. PMC6895975, F2
Candidate Homo sapiens genes, from OCR of the figure and alias matching: NDP, BMP4, DAND5, NODAL, SMAD4

Caption: Extracellular regulation of mesendodermal gene expression. In this and subsequent figures, red boxes denote mesendoderm inhibitors. R-Smads refer to Smads1/5/8 or Smads2/3 for the BMP and Activin/Nodal pathways, respectively. TGFβ ligands (BMP4 and Activin/Nodal) bind the TGFβ receptor complex and activate signal transduction of the TGFβ signaling pathway. Dand5 (Coco) and Ndp (Norrin) physically associate with BMP and Activin/Nodal and inhibit signal transduction.
